Kinetic measurements of one enzymatic reaction
Medicago truncatula: Hexosyltransferases (EC 2.4.1), UGT78G1 (A6XNC6). Source: A functional genomics approach to (iso)flavonoid glycosylation in the model legume Medicago truncatula (PMID 17437063).
  - forward direction

Reaction: UDP-D-glucose + Quercetin <-> UDP + Quercetin 3-O-glucoside (SABIO-RK)